Met (MGI:MGI:96969)
Organism: Mus musculus
Type: Gene Ontology causal activity model

Annotated activities:
- Met has hepatocyte growth factor receptor activity [direct assay: PMID 15314156]
- Met acts causally upstream of or within skeletal muscle tissue development (results in development of diaphragm) [mutant phenotype: PMID 7651534]
- Met acts causally upstream of or within cardiac muscle contraction [mutant phenotype: PMID 23994610]
- Met acts causally upstream of or within hepatocyte growth factor receptor signaling pathway [direct assay: PMID 15314156]
- Met acts causally upstream of or within cardiac muscle cell development [mutant phenotype: PMID 23994610]
- Met acts causally upstream of or within muscle organ development (results in development of pectoralis minor) [genetic interaction: PMID 15376315]
- Met acts causally upstream of or within negative regulation of transforming growth factor beta production [mutant phenotype: PMID 23994610]
- Met acts causally upstream of or within glucose homeostasis [mutant phenotype: PMID 16049329]
- Met acts causally upstream of or within muscle organ development (results in development of genioglossus) [genetic interaction: PMID 15376315]
- Met acts causally upstream of or within muscle organ development (results in development of diaphragm) [genetic interaction: PMID 15376315]
- Met acts causally upstream of or within positive regulation of MAPK cascade [physical interaction: PMID 15314156]
- Met acts causally upstream of or within muscle organ development (results in development of triceps brachii) [genetic interaction: PMID 15376315]
- Met acts causally upstream of or within myotube differentiation (occurs in diaphragm) [mutant phenotype: PMID 7651534]
- Met acts causally upstream of or within skeletal muscle tissue development (results in development of limb) [mutant phenotype: PMID 7651534]
- Met acts causally upstream of or within brain development [mutant phenotype: PMID 12397180]
- Met acts causally upstream of or within muscle organ development (results in development of latissimus dorsi) [genetic interaction: PMID 15376315]
- Met acts causally upstream of or within myoblast proliferation (occurs in intercostal muscle; acts on population of skeletal muscle myoblast) [mutant phenotype: PMID 11061428]
- Met acts causally upstream of or within reactive oxygen species metabolic process [mutant phenotype: PMID 23994610]
- Met acts causally upstream of or within positive regulation of D-glucose transmembrane transport [mutant phenotype: PMID 16049329]
- Met acts causally upstream of or within muscle organ development [mutant phenotype: PMID 15376315]
- Met acts causally upstream of or within positive regulation of p38MAPK cascade [mutant phenotype: PMID 23994610]
- Met acts causally upstream of or within muscle organ development (results in development of pectoralis major) [genetic interaction: PMID 15376315]
- Met acts causally upstream of or within muscle organ development (results in development of deltoid) [genetic interaction: PMID 15376315]
- Met acts causally upstream of or within liver development [mutant phenotype: PMID 7651534]
- Met acts causally upstream of or within muscle organ development (results in development of eye skeletal muscle) [genetic interaction: PMID 15376315]
- Met acts causally upstream of or within muscle organ development (results in development of hyoglossus) [genetic interaction: PMID 15376315]
- Met acts causally upstream of or within muscle organ development (results in development of platysma) [genetic interaction: PMID 15376315]
- Met acts causally upstream of or within muscle cell migration (occurs in limb) [mutant phenotype: PMID 7651534]
- Met acts causally upstream of or within myotube differentiation (occurs in tongue muscle) [mutant phenotype: PMID 7651534]
- Met acts causally upstream of or within regulation of interleukin-6 production [mutant phenotype: PMID 21072211]
- Met acts causally upstream of or within muscle organ development (results in development of limb) [genetic interaction: PMID 15376315]
- Met acts causally upstream of or within adult behavior [mutant phenotype: PMID 12397180]
- Met acts causally upstream of or within regulation of branching involved in salivary gland morphogenesis by mesenchymal-epithelial signaling [mutant phenotype: PMID 14517989]
- Met acts causally upstream of or within skeletal muscle tissue development (results in development of tongue muscle) [mutant phenotype: PMID 7651534]
- Met acts causally upstream of or within negative regulation of gene expression [mutant phenotype: PMID 23994610]
- Met acts causally upstream of or within placenta development [mutant phenotype: PMID 7651534]
- Met acts causally upstream of or within muscle organ development (results in development of biceps brachii) [genetic interaction: PMID 15376315]
- Met acts causally upstream of or within muscle cell migration (occurs in trunk somite) [mutant phenotype: PMID 7651534]
- Met acts causally upstream of or within protein autophosphorylation [direct assay: PMID 15314156]
- Met acts causally upstream of or within myotube differentiation (occurs in limb) [mutant phenotype: PMID 7651534]
- Met acts causally upstream of or within regulation of cellular response to oxidative stress [mutant phenotype: PMID 23994610]
- Met has protein kinase activity [direct assay: PMID 7651534]
Other statements:
- Met (located in basal plasma membrane) [sequence orthology: PMID 15314156]
- Met (located in membrane) [direct assay: PMID 7565774]